Organism: Homo sapiens
Source: TFcensus, tissue

Members (33):
1. ATF1, ATF2, BHLHE41, CREB3L2, CREBL2, DBP, EGR2, FOS, FOSB, FOXE1, HES1, HHEX, ID1, ID3, JUN, JUND, MAFB, MZF1, NKX2-1, NR1D2, NR3C2, PAX8, PKNOX1, SALL1, SP2, TBX3, TCFL5, TEAD4, VEZF1, ZBTB1, ZFP36L2, ZSCAN18, ZZZ3

Category: thyroid